nitric oxide biosynthesis I (plants)

Source: MetaCyc pathway diagram

Processes:
1. 2 H+ + 2 arg + 2 O2 + 2 NADPH => 2 NADP+ + 2 H2O + 2 Nω-hydroxy-L-arginine
2. 2 Nω-hydroxy-L-arginine + NADPH + 2 O2 => NADP+ + 2 nitric oxide + 2 L-citrulline + 2 H2O + H+

Identifier: PWY-6845
